Reaction: L-leucine (MNXM1106761) + 2 L-tyrosine (MNXM76) = Leucyl-Tyrosyl-Tyrosine (MNXM744772) + 2 H2O (WATER)
Mass and charge balanced.

The same reaction in each source database:
- BiGG: L-Leucine + 2 L-Tyrosine = 2 H2O H2O + Leucyl-Tyrosyl-Tyrosine

Names: Metabolism (Formation/Degradation) of Leutyrtyr

Source identifiers: BiGG LEUTYRTYRr
MetaNetX MNXR159180
